PAF (RNA polymerase II-associated factor (PAF) complex.)
Signalling relations curated in SPIKE. Organism: Homo sapiens.

- Complex with members: PAF1, CDC73, LEO1, CTR9, SKIC8
- Downstream: PAF activates (+) the regulation of H2B by RNF20-RNF40 by mrna stability, acting on RNF40 [Chowdhury 2005, PMID 16310392]
- Interacts with: RNA polymerase II [PMID 19906718]; POLR2A (Y2H) [PMID 15632063]